Machine learning assisted analysis of breast cancer gene expression profiles reveals novel potential prognostic biomarkers for triple-negative breast cancer
Machine learning assisted analysis of breast cancer gene expression profiles reveals novel potential prognostic biomarkers for triple-negative breast cancer. Anamika Thalor, et al. Comput Struct Biotechnol J. 2022;20:1618-1631. PMC9014315, F9

Schematic illustration of signal transduction pathways involved in metastasis cascade. If normal epithelial cells (orange) detach from the membrane, it undergoes apoptosis, known as anoikis (brown), while the tumor cells (red) resist apoptosis through the activation of anti-apoptotic pathways such as PI3-AKT, MAPK (anti-apoptotic pathways). With the loss of E-cadherin receptors (promoted by TGF-β pathway), the tumor cells undergo a transition from non-mobile (epithelial) to mobile (mesenchymal) form (red tumor cell with a tail). These mobile or transformed tumor cells intravasate into blood vessels and transported to a new site, where they extravasate and localize (brain shown in blue). At the new site, tumor cells proliferate through the activation of Wnt, Notch, Hedgehog, and other related pathways to develop a new tumor (metastasis). New blood vessels are formed (angiogenesis) by synthesizing angiogenic factors by Nf- kappa B and other signaling pathways. The new blood vessels are employed for the tumor cells' nutrition and transport (intravasation and extravasation). (For interpretation of the references to colour in this figure legend, the reader is referred to the web version of this article.)

Automatic matches of the figure's words to Homo sapiens gene names (unchecked): MAPK1, MAPK3, MAPK11, MAPK12, MAPK13, MAPK14, MAPK8, MAPK9, MAPK10, CDH1, CDH10, CDH11, CDH12, CDH13, CDH15, CDH16, CDH17, CDH18, CDH19, CDH2, CDH20, CDH22, CDH24, CDH3, CDH4, CDH5, CDH6, CDH7, CDH8, CDH9, FZR1, ITK, SLC22A3, TGFB1, TGFB2, TGFB3, DHH, IHH, SHH, NOTCH1, NOTCH2, NOTCH3, NOTCH4, WNT1, WNT2, WNT2B, WNT3, WNT3A, WNT4, WNT6, WNT7A, WNT7B, WNT8A, WNT8B, WNT9A, WNT9B, WNT10A, WNT10B, WNT11, WNT16, WNT5A, WNT5B, NFKB1, VEGFA, VEGFB, VEGFC, VEGFD, PGF
